receptor interacting serine/threonine kinase 3
Class: enzyme
Family: Receptor interacting protein kinase (RIPK) family
Genes: human RIPK3; mouse Ripk3; rat Ripk3

Ligands:
Approved drug: ponatinib (inhibitor, inhibition; pKi 8.8; human; PMID 25801024)
AZD5423 (inhibitor, inhibition; human; PMID 36166972)
RIPK1 inhibitor 22b (inhibitor, inhibition; pKd 5.1; human; PMID 30480444)
RIPK3 inhibitor 18 (inhibitor, inhibition; pIC50 8.0; human)
RIPK3 inhibitor 42 (inhibitor, inhibition, selective; pKd 7.1; human; PMID 31095385)
SZM594 (inhibitor, inhibition; pKd 7.1; human; PMID 30825190)
SZM679 (inhibitor, inhibition; pKd 5.3; human; PMID 36288088)
TAK-632 (inhibitor, inhibition; pKd 7.0; human; PMID 30825190)
WJH-C19 (inhibitor, inhibition; pIC50 6.0; human; PMID 41628914)